Regulon: HmgS regulon
Species: Pseudoalteromonas tunicata D2
Database: RegPrecise 3
Biological process: Tyrosine degradation
Regulator family: MarR
Regulator locus tag: PTD2_03411
Regulog: HmgS - Alteromonadales
Regulator type: Transcription factor
Regulation mode: repressor
Size: 3 genes in 2 operons
Method: comparative genomics reconstruction; positions are relative to the first gene's start codon

Regulated operons:
Operon hmgA-hmgB
  Site: TTGAATATAGTCTCAC at -64 (score 5.2)
  hmgA (PTD2_03416): Homogentisate 1,2-dioxygenase (EC 1.13.11.5)
  hmgB (PTD2_03421): Maleylacetoacetate isomerase (EC 5.2.1.2)
Operon hmgS
  Site: GTGAGACTATATTCAA at -165 (score 5.2)
  hmgS (PTD2_03411): Tyrosine degradation transcriptional activator, MarR family
